# NPC2 (NPC intracellular cholesterol transporter 2, P79345), Bos taurus

Lipid metabolism enzyme curated in SwissLipids (SLP:000000474). Curated reactions: 1.

1. cholesterol => cholesterol (RHEA:39748)